Plasma estradiol, increased leads to Estradiol availability, increased
Key event relationship 3438, AOP-Wiki
Upstream event: Plasma estradiol, increased
Downstream event: Estradiol availability, increased

Part of:
- Aromatase induction leading to estrogen receptor alpha activation via increased estradiol (AOP 561)